Secretory phospholipase A2 receptor (gene PLA2R1, UniProt P49259, BMDBP00826)

Organism: Bos taurus
Type: enzyme
General function: Involved in receptor activity
Specific function: Receptor for secretory phospholipase A2 (sPLA2). Also able to bind to snake PA2-like toxins. Although its precise function remains unclear, binding of sPLA2 to its receptor participates in both positive and negative regulation of sPLA2 functions as well as clearance of sPLA2. Binding of sPLA2-IB/PLA2G1B induces various effects depending on the cell type, such as activation of the mitogen-activated protein kinase (MAPK) cascade to induce cell proliferation, the production of lipid mediators, selective release of arachidonic acid in bone marrow-derived mast cells. In neutrophils, binding of sPLA2-IB/PLA2G1B can activate p38 MAPK to stimulate elastase release and cell adhesion. May be involved in responses in proinflammatory cytokine productions during endotoxic shock. Also has endocytic properties and rapidly internalizes sPLA2 ligands, which is particularly important for the clearance of extracellular sPLA2s to protect their potent enzymatic activities. The soluble secretory phospholipase A2 receptor form is circulating and acts as a negative regulator of sPLA2 functions by blocking the biological functions of sPLA2-IB/PLA2G1B and sPLA2-X/PLA2G10.

Associated metabolites
Sucrose; Arachidonic acid